MNXR110814: UDP-glucuronate beta-D-glucuronosyltransferase

Reaction: UDP (MNXM1102128) + Trichloroethanol glucuronide (MNXM13157) = UDP-alpha-D-glucuronate (MNXM1104890) + 2,2,2-trichloroethanol (MNXM3152)
Mass and charge balanced.
Compounds:
- UDP (MNXM1102128; chebi:58223), C9H11N2O12P2, charge -3, SMILES O=C1C=CN([C@@H]2O[C@H](COP(=O)([O-])OP(=O)([O-])[O-])[C@@H](O)[C@H]2O)C(=O)N1
- Trichloroethanol glucuronide (MNXM13157; chebi:35021), C8H11Cl3O7, charge 0, SMILES O=C(O)[C@H]1O[C@@H](OCC(Cl)(Cl)Cl)[C@H](O)[C@@H](O)[C@@H]1O
- UDP-alpha-D-glucuronate (MNXM1104890; chebi:58052), C15H19N2O18P2, charge -3, SMILES O=C1C=CN([C@@H]2O[C@H](COP(=O)([O-])OP(=O)([O-])O[C@H]3O[C@H](C(=O)[O-])[C@@H](O)[C@H](O)[C@H]3O)[C@@H](O)[C@H]2O)C(=O)N1
- 2,2,2-trichloroethanol (MNXM3152; chebi:28094), C2H3Cl3O, charge 0, SMILES OCC(Cl)(Cl)Cl
EC numbers: 2.4.1.17 (glucuronosyltransferase)

The same reaction in each source database:
- KEGG R07106 (UDP-glucuronate beta-D-glucuronosyltransferase): Trichloroethanol + UDP-glucuronate <=> Trichloroethanol glucuronide + UDP
- ModelSEED rxn04909 (UDP-glucuronate beta-D-glucuronosyltransferase; R07106): UDPglucuronate + Trichloroethanol = UDP + Urochloralic acid
- VMH HMR_7039: UDP-D-glucuronate + Trichloroethanol => h + UDP + Trichloroethanol glucuronide
